MNXR162187: Phospholipase D (22:6(4Z,7Z,10Z,13Z,16Z,19Z)/14:0) (phosphatidylethanolamine)

Reaction: 1-4,7,10,13,16,19-docosahexaenoyl-2-tetradecanoyl-sn-glycerol-3-phosphate (MNXM1093583) + ethanolamine (MNXM218) = Phosphatidylethanolamine(22:6(4Z,7Z,10Z,13Z,16Z,19Z)/14:0) (MNXM1093911) + H2O (WATER)
Not balanced or not checked.

The same reaction in each source database:
- BiGG PLDPE_DHA_MYRS_c (Phospholipase D (22:6(4Z,7Z,10Z,13Z,16Z,19Z)/14:0) (phosphatidylethanolamine)): Ethanolamine + H+ + 1-4,7,10,13,16,19-docosahexaenoyl-2-tetradecanoyl-sn-glycerol-3-phosphate = H2O H2O + Phosphatidylethanolamine(22:6(4Z,7Z,10Z,13Z,16Z,19Z)/14:0)
